Organism: Arabidopsis thaliana
Source: AGRIS AtRegNet

Targets (3):
- VND7 (AT1G71930), vascular related NAC-domain protein 7: direct, Taylor-Teeples et al. 2014, PMID 25533953
- PHB (AT2G34710), Homeobox-leucine zipper family protein / lipid-binding START domain-containing protein: direct, Taylor-Teeples et al. 2014, PMID 25533953
- MYB83 (AT3G08500), myb domain protein 83: direct, Taylor-Teeples et al. 2014, PMID 25533953

Regulon: AT5G62610 regulon
Regulator gene: basic helix-loop-helix (bHLH) DNA-binding superfamily protein
